PCL10 (SGD:S000003102)
GO-CAM causal activity model. Organism: Saccharomyces cerevisiae S288C.

Annotated activities:
- PCL10 has cyclin-dependent protein serine/threonine kinase regulator activity [direct assay: PMID 9584169]
- PCL10 acts in negative regulation of glycogen biosynthetic process [genetic interaction: PMID 9584169]
Other statements:
- PCL10 (part of cyclin-dependent protein kinase holoenzyme complex) [physical interaction: PMID 9584169]